Enanthotoxin
KEGG compound C20044
Also called: Oenanthotoxin

Properties
* Formula: C17H22O2
* Exact mass: 258.1620
* Mol weight: 258.35

Classification
* Lipids > FA  Fatty acyls > FA05 Fatty alcohols
* Phytochemical compounds > Fatty acids related compounds > Fatty acids > Polyynes
* Natural toxins > Phytotoxins > Others > Polyynes

Cross-references
* CAS: 20311-78-8
* PubChem: 135626510
* LIPIDMAPS: LMFA05000728
* KNApSAcK: C00048029
